integrin alpha L
KEGG ortholog K05718
Symbol: ITGAL, CD11a

Pathways:
  Rap1 signaling pathway (map04015)
  Cell adhesion molecules (map04514)
  IgSF CAM signaling (map04517)
  Integrin signaling (map04518)
  Neutrophil extracellular trap formation (map04613)
  Natural killer cell mediated cytotoxicity (map04650)
  Leukocyte transendothelial migration (map04670)
  Regulation of actin cytoskeleton (map04810)
  Malaria (map05144)
  Staphylococcus aureus infection (map05150)
  Human T-cell leukemia virus 1 infection (map05166)
  Epstein-Barr virus infection (map05169)
  Rheumatoid arthritis (map05323)
  Viral myocarditis (map05416)

Diseases:
  Epidermodysplasia verruciformis (H00842)

Functional classification:
  KEGG Orthology (KO) > Brite Hierarchies > Protein families: signaling and cellular processes > Exosome
  KEGG Orthology (KO) > Brite Hierarchies > Protein families: signaling and cellular processes > Cell adhesion molecules
  KEGG Orthology (KO) > Brite Hierarchies > Protein families: signaling and cellular processes > CD molecules
  Exosome > Exosomal proteins > Exosomal proteins of haemopoietic cells  (B-cell, T-cell, DC-cell, reticulocyte, and mast cell)
  Cell adhesion molecules > Integrins > Integrin alpha subunits
  CD molecules > Proteins

Genes in model organisms:
  Homo sapiens (human): ITGAL
  Mus musculus (house mouse): Itgal
  Rattus norvegicus (rat): Itgal
  Danio rerio (zebrafish): zmp:0000001082

References:
  Larson RS et al. Primary structure of the leukocyte function-associated molecule-1 alpha subunit: an integrin with an embedded domain defining a protein superfamily. J Cell Biol 108:703-12 (1989) PMID:2537322
  Knight JM et al. CD11a polymorphisms regulate TH2 cell homing and TH2-related disease. J Allergy Clin Immunol 133:189-97.e1-8 (2014) doi:10.1016/j.jaci.2013.03.049
